Possible Homo sapiens genes, matched automatically to the figure's text: BAX, TNFRSF10C, TNFRSF1B, FAS, TNFRSF1A, TNFRSF10B, TNFRSF10D, TNFRSF10A

Caption: . A Schematic representation of the major molecular mechanisms of G503-induced apoptosis.
Paper: Anthraquinone G503 Induces Apoptosis in Gastric Cancer Cells through the Mitochondrial Pathway. Lijun Huang, et al. PLoS One. 2014;9(9):e108286. PMC4182468, F7
Pathway figure: Anthraquinone G503 Induces Apoptosis in Gastric Cancer Cells through the Mitochondrial Pathway
